Left side:
- a quinone [1,4-benzoquinones]: CHEBI:132124; formula C6O2R4, charge 0; SMILES [1*]C1=C([2*])C(=O)C([3*])=C([4*])C1=O
- NADH [NADH(2−)]: CHEBI:57945; formula C21H27N7O14P2, charge -2; SMILES NC(=O)C1=CN([C@@H]2O[C@H](COP(=O)([O-])OP(=O)([O-])OC[C@H]3O[C@@H](n4cnc5c(N)ncnc54)[C@H](O)[C@@H]3O)[C@@H](O)[C@H]2O)C=CC1
- 5 x H(+) [hydron] (inside): CHEBI:15378; formula H, charge 1; SMILES [H+]
Right side:
- a quinol [hydroquinones]: CHEBI:24646; formula C6H2O2R4, charge 0; SMILES [1*]c1c([2*])c(O)c([3*])c([4*])c1O
- NAD(+) [NAD(1−)]: CHEBI:57540; formula C21H26N7O14P2, charge -1; SMILES NC(=O)c1ccc[n+]([C@@H]2O[C@H](COP(=O)([O-])OP(=O)([O-])OC[C@H]3O[C@@H](n4cnc5c(N)ncnc54)[C@H](O)[C@@H]3O)[C@@H](O)[C@H]2O)c1
- 4 x H(+) [hydron] (outside): CHEBI:15378; formula H, charge 1; SMILES [H+]
Reaction SMILES (left to right): [1*]C1=C([2*])C(=O)C([3*])=C([4*])C1=O.NC(=O)C1=CN([C@@H]2O[C@H](COP(=O)([O-])OP(=O)([O-])OC[C@H]3O[C@@H](N4C=NC5=C4N=CN=C5N)[C@H](O)[C@@H]3O)[C@@H](O)[C@H]2O)C=CC1.[H+].[H+].[H+].[H+].[H+]>>[1*]C1=C(O)C([4*])=C([3*])C(O)=C1[2*].NC(=O)C1=CC=C[N+]([C@@H]2O[C@H](COP(=O)([O-])OP(=O)([O-])OC[C@H]3O[C@@H](N4C=NC5=C4N=CN=C5N)[C@H](O)[C@@H]3O)[C@@H](O)[C@H]2O)=C1.[H+].[H+].[H+].[H+]
Status: approved, transport across a membrane, chemically balanced.

- Mycolicibacterium gilvum (strain PYR-GCK) (Mycobacterium gilvum (strain PYR-GCK)): nuoK, NADH-quinone oxidoreductase subunit K (A4TDA1; by sequence model); nuoD, NADH-quinone oxidoreductase subunit D (A4TDA8; by sequence model); nuoH, NADH-quinone oxidoreductase subunit H (A4TDB2; by sequence model); nuoI, NADH-quinone oxidoreductase subunit I (A4TDB3; by sequence model); nuoB, NADH-quinone oxidoreductase subunit B (A4TDB9; by sequence model); nuoC, NADH-quinone oxidoreductase subunit C (A4TDC0; by sequence model)
- Mycolicibacterium paratuberculosis (strain ATCC BAA-968 / K-10) (Mycobacterium paratuberculosis): nuoK, NADH-quinone oxidoreductase subunit K (Q73V05; by sequence model); nuoI2, NADH-quinone oxidoreductase subunit I 2 (Q73V07; by sequence model); nuoH, NADH-quinone oxidoreductase subunit H (Q73V08; by sequence model); nuoD, NADH-quinone oxidoreductase subunit D (Q73V12; by sequence model); nuoC, NADH-quinone oxidoreductase subunit C (Q73V13; by sequence model); nuoB, NADH-quinone oxidoreductase subunit B (Q73V14; by sequence model); nuoI1, NADH-quinone oxidoreductase subunit I 1 (Q744Z4; by sequence model)
- Mycolicibacterium smegmatis (strain ATCC 700084 / mc(2)155) (Mycobacterium smegmatis): nuoK, NADH-quinone oxidoreductase subunit K (A0QU26; by sequence model); nuoI, NADH-quinone oxidoreductase subunit I (A0QU28; by sequence model); nuoH, NADH-quinone oxidoreductase subunit H (A0QU29; by sequence model); nuoD, NADH-quinone oxidoreductase subunit D (A0QU33; by sequence model); nuoC, NADH-quinone oxidoreductase subunit C (A0QU34; by sequence model); nuoB, NADH-quinone oxidoreductase subunit B (A0QU35; by sequence model)
- Mycolicibacterium vanbaalenii (strain DSM 7251 / JCM 13017 / BCRC 16820 / KCTC 9966 / NRRL B-24157 / PYR-1) (Mycobacterium vanbaalenii): nuoK, NADH-quinone oxidoreductase subunit K (A1T696; by sequence model); nuoI, NADH-quinone oxidoreductase subunit I (A1T698; by sequence model); nuoH, NADH-quinone oxidoreductase subunit H (A1T699; by sequence model); nuoD, NADH-quinone oxidoreductase subunit D (A1T6A3; by sequence model); nuoC, NADH-quinone oxidoreductase subunit C (A1T6A4; by sequence model); nuoB, NADH-quinone oxidoreductase subunit B (A1T6A5; by sequence model)
- Myxococcus xanthus (strain DK1622): nuoA, NADH-quinone oxidoreductase subunit A (Q1D8S2; by sequence model); nuoB, NADH-quinone oxidoreductase subunit B (Q1D8S3; by sequence model); nuoD, NADH-quinone oxidoreductase subunit D (Q1D8S7; by sequence model); nuoI, NADH-quinone oxidoreductase subunit I (Q1D8T0; by sequence model); nuoK, NADH-quinone oxidoreductase subunit K (Q1DDD0; by sequence model); nuoN, NADH-quinone oxidoreductase subunit N (Q1DDD3; by sequence model)
- Neisseria gonorrhoeae (strain ATCC 700825 / FA 1090): nuoB, NADH-quinone oxidoreductase subunit B (Q5F616; by sequence model); nuoC, NADH-quinone oxidoreductase subunit C (Q5F617; by sequence model); nuoD, NADH-quinone oxidoreductase subunit D (Q5F618; by sequence model); nuoH, NADH-quinone oxidoreductase subunit H (Q5F622; by sequence model); nuoI, NADH-quinone oxidoreductase subunit I (Q5F623; by sequence model); nuoK, NADH-quinone oxidoreductase subunit K (Q5F625; by sequence model); nuoN, NADH-quinone oxidoreductase subunit N (Q5F629; by sequence model)
- Neisseria gonorrhoeae (strain NCCP11945): nuoK, NADH-quinone oxidoreductase subunit K (B4RPH4; by sequence model); nuoD, NADH-quinone oxidoreductase subunit D (B4RPI1; by sequence model); nuoC, NADH-quinone oxidoreductase subunit C (B4RPI2; by sequence model); nuoB, NADH-quinone oxidoreductase subunit B (B4RPI3; by sequence model)
- Neisseria meningitidis serogroup A / serotype 4A (strain DSM 15465 / Z2491): nuoK, NADH-quinone oxidoreductase subunit K (A1INM7; by sequence model); nuoD, NADH-quinone oxidoreductase subunit D (A1INN7; by sequence model); nuoB, NADH-quinone oxidoreductase subunit B (A1INN9; by sequence model); nuoI, NADH-quinone oxidoreductase subunit I (Q9JQM2; by sequence model); nuoC, NADH-quinone oxidoreductase subunit C (Q9JX80; by sequence model); nuoH, NADH-quinone oxidoreductase subunit H (Q9JX88; by sequence model); nuoL, NADH-quinone oxidoreductase subunit L (Q9JX92)
- Neisseria meningitidis serogroup B (strain ATCC BAA-335 / MC58): nuoK, NADH-quinone oxidoreductase subunit K (Q7DDS0; by sequence model); nuoI, NADH-quinone oxidoreductase subunit I (Q7DDS1; by sequence model); nuoL, NADH-quinone oxidoreductase subunit L (Q9K1B0); nuoH, NADH-quinone oxidoreductase subunit H (Q9K1B4; by sequence model); nuoD, NADH-quinone oxidoreductase subunit D (Q9K1C0; by sequence model); nuoC, NADH-quinone oxidoreductase subunit C (Q9K1C1; by sequence model); nuoB, NADH-quinone oxidoreductase subunit B (Q9K1C2; by sequence model)
- Neisseria meningitidis serogroup C (strain 053442): nuoH, NADH-quinone oxidoreductase subunit H (A9M3D4; by sequence model); nuoD, NADH-quinone oxidoreductase subunit D (A9M3D9; by sequence model); nuoC, NADH-quinone oxidoreductase subunit C (A9M3E0; by sequence model)
- Neisseria meningitidis serogroup C / serotype 2a (strain ATCC 700532 / DSM 15464 / FAM18): nuoB, NADH-quinone oxidoreductase subunit B (A1KRS3; by sequence model); nuoC, NADH-quinone oxidoreductase subunit C (A1KRS4; by sequence model); nuoD, NADH-quinone oxidoreductase subunit D (A1KRS5; by sequence model); nuoH, NADH-quinone oxidoreductase subunit H (A1KRT0; by sequence model); nuoI, NADH-quinone oxidoreductase subunit I (A1KRT1; by sequence model); nuoK, NADH-quinone oxidoreductase subunit K (A1KRT3; by sequence model)
- Neorickettsia risticii (strain Illinois): nuoN, NADH-quinone oxidoreductase subunit N (C6V5H7; by sequence model)
- Nitratidesulfovibrio vulgaris (strain DSM 19637 / Miyazaki F) (Desulfovibrio vulgaris): nuoB, NADH-quinone oxidoreductase subunit B (B8DS03; by sequence model)
- Nitratiruptor sp. (strain SB155-2): nuoB, NADH-quinone oxidoreductase subunit B (A6Q1P4; by sequence model); nuoD, NADH-quinone oxidoreductase subunit D (A6Q1P6; by sequence model); nuoH, NADH-quinone oxidoreductase subunit H (A6Q1Q1; by sequence model); nuoK, NADH-quinone oxidoreductase subunit K (A6Q1Q4; by sequence model)
- Nitrobacter hamburgensis (strain DSM 10229 / NCIMB 13809 / X14): nuoB, NADH-quinone oxidoreductase subunit B (Q1QL85; by sequence model); nuoD2, NADH-quinone oxidoreductase subunit D 2 (Q1QL87; by sequence model); nuoH, NADH-quinone oxidoreductase subunit H (Q1QL92; by sequence model); nuoI, NADH-quinone oxidoreductase subunit I (Q1QL93; by sequence model); nuoK, NADH-quinone oxidoreductase subunit K (Q1QL95; by sequence model); nuoD1, NADH-quinone oxidoreductase subunit D 1 (Q1QP34; by sequence model)
- Nitrobacter winogradskyi (strain ATCC 25391 / DSM 10237 / CIP 104748 / NCIMB 11846 / Nb-255): nuoB, NADH-quinone oxidoreductase subunit B (Q3SRE4; by sequence model); nuoD, NADH-quinone oxidoreductase subunit D (Q3SRE6; by sequence model); nuoH, NADH-quinone oxidoreductase subunit H (Q3SRF1; by sequence model); nuoI, NADH-quinone oxidoreductase subunit I (Q3SRF2; by sequence model)
- Nitrosococcus oceani (strain ATCC 19707 / BCRC 17464 / JCM 30415 / NCIMB 11848 / C-107): nuoB2, NADH-quinone oxidoreductase subunit B 2 (Q3J829; by sequence model); nuoC, NADH-quinone oxidoreductase subunit C (Q3J830; by sequence model); nuoD, NADH-quinone oxidoreductase subunit D (Q3J831; by sequence model); nuoH2, NADH-quinone oxidoreductase subunit H 2 (Q3J835; by sequence model); nuoI2, NADH-quinone oxidoreductase subunit I 2 (Q3J836; by sequence model); nuoN2, NADH-quinone oxidoreductase subunit N 2 (Q3J841; by sequence model); nuoA, NADH-quinone oxidoreductase subunit A (Q3JC15; by sequence model); nuoB1, NADH-quinone oxidoreductase subunit B 1 (Q3JC16; by sequence model); nuoC, NADH-quinone oxidoreductase subunit C/D (Q3JC17; by sequence model); nuoH1, NADH-quinone oxidoreductase subunit H 1 (Q3JC21; by sequence model); nuoI1, NADH-quinone oxidoreductase subunit I 1 (Q3JC22; by sequence model); nuoK, NADH-quinone oxidoreductase subunit K (Q3JC24; by sequence model); nuoN1, NADH-quinone oxidoreductase subunit N 1 (Q3JC27; by sequence model)
- Nitrosomonas europaea (strain ATCC 19718 / CIP 103999 / KCTC 2705 / NBRC 14298): nuoA, NADH-quinone oxidoreductase subunit A (Q82TU3; by sequence model); nuoB, NADH-quinone oxidoreductase subunit B (Q82TU4; by sequence model); nuoC, NADH-quinone oxidoreductase subunit C (Q82TU5; by sequence model); nuoD, NADH-quinone oxidoreductase subunit D (Q82TU6; by sequence model); nuoH, NADH-quinone oxidoreductase subunit H (Q82TV0; by sequence model); nuoI, NADH-quinone oxidoreductase subunit I (Q82TV1; by sequence model); nuoK, NADH-quinone oxidoreductase subunit K (Q82TV3; by sequence model); nuoN, NADH-quinone oxidoreductase subunit N (Q82TV6; by sequence model)
- Nitrosomonas eutropha (strain DSM 101675 / C91 / Nm57): nuoK, NADH-quinone oxidoreductase subunit K (Q0AHJ0; by sequence model); nuoI, NADH-quinone oxidoreductase subunit I (Q0AHJ2; by sequence model); nuoH, NADH-quinone oxidoreductase subunit H (Q0AHJ3; by sequence model); nuoD, NADH-quinone oxidoreductase subunit D (Q0AHJ7; by sequence model); nuoC, NADH-quinone oxidoreductase subunit C (Q0AHJ8; by sequence model); nuoB, NADH-quinone oxidoreductase subunit B (Q0AHJ9; by sequence model)
- Nitrosospira multiformis (strain ATCC 25196 / NCIMB 11849 / C 71): nuoI2, NADH-quinone oxidoreductase subunit I 2 (Q2YA19; by sequence model); nuoH2, NADH-quinone oxidoreductase subunit H 2 (Q2YA20; by sequence model); nuoD, NADH-quinone oxidoreductase subunit D (Q2YA24; by sequence model); nuoC, NADH-quinone oxidoreductase subunit C (Q2YA25; by sequence model); nuoB2, NADH-quinone oxidoreductase subunit B 2 (Q2YA26; by sequence model); nuoN, NADH-quinone oxidoreductase subunit N (Q2YA93; by sequence model); nuoK, NADH-quinone oxidoreductase subunit K (Q2YA96; by sequence model); nuoI1, NADH-quinone oxidoreductase subunit I 1 (Q2YA98; by sequence model); nuoH1, NADH-quinone oxidoreductase subunit H 1 (Q2YA99; by sequence model); nuoC, NADH-quinone oxidoreductase subunit C/D (Q2YAA3; by sequence model); nuoB1, NADH-quinone oxidoreductase subunit B 1 (Q2YAA4; by sequence model); nuoA, NADH-quinone oxidoreductase subunit A (Q2YAA5; by sequence model)
- Nocardia farcinica (strain IFM 10152): nuoB, NADH-quinone oxidoreductase subunit B (Q5YWC8; by sequence model); nuoC, NADH-quinone oxidoreductase subunit C (Q5YWC9; by sequence model); nuoD, NADH-quinone oxidoreductase subunit D (Q5YWD0; by sequence model); nuoH/I, NADH-quinone oxidoreductase subunits H/I (Q5YWD4); nuoK, NADH-quinone oxidoreductase subunit K (Q5YWD6; by sequence model)
- Nocardioides sp. (strain ATCC BAA-499 / JS614): nuoB, NADH-quinone oxidoreductase subunit B (A1SE28; by sequence model); nuoC, NADH-quinone oxidoreductase subunit C (A1SE29; by sequence model); nuoD, NADH-quinone oxidoreductase subunit D (A1SE30; by sequence model); nuoH, NADH-quinone oxidoreductase subunit H (A1SE34; by sequence model); nuoI, NADH-quinone oxidoreductase subunit I (A1SE35; by sequence model); nuoK, NADH-quinone oxidoreductase subunit K (A1SE37; by sequence model); nuoN, NADH-quinone oxidoreductase subunit N (A1SE40; by sequence model)
- Novosphingobium aromaticivorans (strain ATCC 700278 / DSM 12444 / CCUG 56034 / CIP 105152 / NBRC 16084 / F199): nuoB, NADH-quinone oxidoreductase subunit B (Q2G5Y4; by sequence model); nuoC, NADH-quinone oxidoreductase subunit C (Q2G5Y5; by sequence model); nuoD, NADH-quinone oxidoreductase subunit D (Q2G5Y6; by sequence model); nuoH, NADH-quinone oxidoreductase subunit H (Q2G5Z3; by sequence model); nuoI, NADH-quinone oxidoreductase subunit I (Q2G5Z4; by sequence model)
- Opitutus terrae (strain DSM 11246 / JCM 15787 / PB90-1): nuoN1, NADH-quinone oxidoreductase subunit N 1 (B1ZRS0; by sequence model); nuoK, NADH-quinone oxidoreductase subunit K (B1ZRS3; by sequence model); nuoD1, NADH-quinone oxidoreductase subunit D 1 (B1ZRT0; by sequence model); nuoB1, NADH-quinone oxidoreductase subunit B 1 (B1ZRT2; by sequence model); nuoB2, NADH-quinone oxidoreductase subunit B 2 (B1ZUJ0; by sequence model); nuoD2, NADH-quinone oxidoreductase subunit D 2 (B1ZUJ2; by sequence model); nuoN2, NADH-quinone oxidoreductase subunit N 2 (B1ZUK1; by sequence model)
- Orientia tsutsugamushi (strain Boryong) (Rickettsia tsutsugamushi): nuoB, NADH-quinone oxidoreductase subunit B (A5CES0; by sequence model); nuoD, NADH-quinone oxidoreductase subunit D (A5CES2; by sequence model); nuoH, NADH-quinone oxidoreductase subunit H (A5CFN5; by sequence model); nuoI, NADH-quinone oxidoreductase subunit I (A5CFN6; by sequence model)
- Orientia tsutsugamushi (strain Ikeda) (Rickettsia tsutsugamushi): nuoB, NADH-quinone oxidoreductase subunit B (B3CSG9; by sequence model); nuoD, NADH-quinone oxidoreductase subunit D (B3CSH1; by sequence model); nuoN, NADH-quinone oxidoreductase subunit N (B3CUJ6; by sequence model); nuoI, NADH-quinone oxidoreductase subunit I (B3CUK1; by sequence model); nuoH, NADH-quinone oxidoreductase subunit H (B3CUK2; by sequence model)
- Paenibacillus sp. (strain JDR-2): nuoN, NADH-quinone oxidoreductase subunit N (C6D5D2; by sequence model)
- Paraburkholderia phymatum (strain DSM 17167 / CIP 108236 / LMG 21445 / STM815) (Burkholderia phymatum): nuoN, NADH-quinone oxidoreductase subunit N (B2JDL5; by sequence model); nuoK, NADH-quinone oxidoreductase subunit K (B2JDL8; by sequence model); nuoH, NADH-quinone oxidoreductase subunit H (B2JDM1; by sequence model); nuoD, NADH-quinone oxidoreductase subunit D (B2JDM5; by sequence model); nuoC, NADH-quinone oxidoreductase subunit C (B2JDM6; by sequence model); nuoB, NADH-quinone oxidoreductase subunit B (B2JDM7; by sequence model); nuoA, NADH-quinone oxidoreductase subunit A (B2JDM8; by sequence model)
- Paraburkholderia phytofirmans (strain DSM 17436 / LMG 22146 / PsJN) (Burkholderia phytofirmans): nuoA, NADH-quinone oxidoreductase subunit A (B2T2E7; by sequence model); nuoB, NADH-quinone oxidoreductase subunit B (B2T2E8; by sequence model); nuoC, NADH-quinone oxidoreductase subunit C (B2T2E9; by sequence model); nuoD, NADH-quinone oxidoreductase subunit D (B2T2F0; by sequence model); nuoH, NADH-quinone oxidoreductase subunit H (B2T2F4; by sequence model); nuoK, NADH-quinone oxidoreductase subunit K (B2T2F7; by sequence model)
- Paraburkholderia xenovorans (strain LB400): nuoK, NADH-quinone oxidoreductase subunit K (Q142G3; by sequence model); nuoI, NADH-quinone oxidoreductase subunit I (Q142G5; by sequence model); nuoH, NADH-quinone oxidoreductase subunit H (Q142G6; by sequence model); nuoD, NADH-quinone oxidoreductase subunit D (Q142H0; by sequence model); nuoC, NADH-quinone oxidoreductase subunit C (Q142H1; by sequence model); nuoB, NADH-quinone oxidoreductase subunit B (Q142H2; by sequence model); nuoA, NADH-quinone oxidoreductase subunit A (Q142H3; by sequence model)
- Paracidovorax citrulli (strain AAC00-1) (Acidovorax citrulli): nuoA, NADH-quinone oxidoreductase subunit A (A1TLL6; by sequence model); nuoB, NADH-quinone oxidoreductase subunit B (A1TLL7; by sequence model); nuoC, NADH-quinone oxidoreductase subunit C (A1TLL8; by sequence model); nuoD, NADH-quinone oxidoreductase subunit D (A1TLL9; by sequence model); nuoH, NADH-quinone oxidoreductase subunit H (A1TLM3; by sequence model); nuoI, NADH-quinone oxidoreductase subunit I (A1TLM4; by sequence model); nuoK, NADH-quinone oxidoreductase subunit K (A1TLM6; by sequence model)
- Paracoccus denitrificans: nqo1, NADH-quinone oxidoreductase chain 1 (P29913); nqo2, NADH-quinone oxidoreductase chain 2 (P29914); nqo3, NADH-quinone oxidoreductase chain 3 (P29915); nqo4, NADH-quinone oxidoreductase subunit 4 (P29916); nqo5, NADH-quinone oxidoreductase chain 5 (P29917; by sequence model); nqo6, NADH-quinone oxidoreductase subunit 6 (P29918); nqo7, NADH-quinone oxidoreductase subunit 7 (P29919); nqo8, NADH-quinone oxidoreductase subunit 8 (P29920); nqo9, NADH-quinone oxidoreductase subunit 9 (P29921); nqo10, NADH-quinone oxidoreductase chain 10 (P29922); nqo11, NADH-quinone oxidoreductase subunit 11 (P29923; by sequence model); nqo12, NADH-quinone oxidoreductase chain 12 (P29924); nqo13, NADH-quinone oxidoreductase chain 13 (P29925); nqo14, NADH-quinone oxidoreductase subunit 14 (P29926; by sequence model)
- Paracoccus denitrificans (strain Pd 1222): nuoN, NADH-quinone oxidoreductase subunit N (A1B479); nuoK, NADH-quinone oxidoreductase subunit K (A1B482); nuoI, NADH-quinone oxidoreductase subunit I (A1B486; by sequence model); nuoH, NADH-quinone oxidoreductase subunit H (A1B487; by sequence model); nuoD, NADH-quinone oxidoreductase subunit D (A1B495); nuoB, NADH-quinone oxidoreductase subunit B (A1B497; by sequence model)
- Parafrankia sp. (strain EAN1pec): nuoN, NADH-quinone oxidoreductase subunit N (A8LC88; by sequence model); nuoK, NADH-quinone oxidoreductase subunit K (A8LC91; by sequence model); nuoI, NADH-quinone oxidoreductase subunit I (A8LC93; by sequence model); nuoD, NADH-quinone oxidoreductase subunit D (A8LC98; by sequence model); nuoB, NADH-quinone oxidoreductase subunit B (A8LCA0; by sequence model)
- Paramagnetospirillum magneticum (strain ATCC 700264 / AMB-1) (Magnetospirillum magneticum): nuoB, NADH-quinone oxidoreductase subunit B (Q2W3I5; by sequence model); nuoC, NADH-quinone oxidoreductase subunit C (Q2W3I6; by sequence model); nuoD, NADH-quinone oxidoreductase subunit D (Q2W3I7; by sequence model); nuoH, NADH-quinone oxidoreductase subunit H (Q2W3J1; by sequence model); nuoI, NADH-quinone oxidoreductase subunit I (Q2W3J2; by sequence model); nuoN, NADH-quinone oxidoreductase subunit N (Q2W3J7; by sequence model)
- Parvibaculum lavamentivorans (strain DS-1 / DSM 13023 / NCIMB 13966): nuoN, NADH-quinone oxidoreductase subunit N (A7HY36; by sequence model); nuoK, NADH-quinone oxidoreductase subunit K (A7HY39; by sequence model); nuoI, NADH-quinone oxidoreductase subunit I (A7HY41; by sequence model); nuoH, NADH-quinone oxidoreductase subunit H (A7HY42; by sequence model); nuoD, NADH-quinone oxidoreductase subunit D (A7HY46; by sequence model); nuoC, NADH-quinone oxidoreductase subunit C (A7HY47; by sequence model); nuoB, NADH-quinone oxidoreductase subunit B (A7HY48; by sequence model)
- Pectobacterium atrosepticum (strain SCRI 1043 / ATCC BAA-672) (Erwinia carotovora subsp. atroseptica): nuoA, NADH-quinone oxidoreductase subunit A (Q6D2R7; by sequence model); nuoB, NADH-quinone oxidoreductase subunit B (Q6D2R8; by sequence model); nuoC, NADH-quinone oxidoreductase subunit C/D (Q6D2R9; by sequence model); nuoH, NADH-quinone oxidoreductase subunit H (Q6D2S3; by sequence model); nuoI, NADH-quinone oxidoreductase subunit I (Q6D2S4; by sequence model); nuoK, NADH-quinone oxidoreductase subunit K (Q6D2S6; by sequence model); nuoN, NADH-quinone oxidoreductase subunit N (Q6D2S9; by sequence model)
- Pectobacterium carotovorum subsp. carotovorum (Erwinia carotovora subsp. carotovora): nuoA, NADH-quinone oxidoreductase subunit A (O85273; by sequence model); nuoB, NADH-quinone oxidoreductase subunit B (O85274; by sequence model)
- Pectobacterium carotovorum subsp. carotovorum (strain PC1): nuoN, NADH-quinone oxidoreductase subunit N (C6DA34; by sequence model); nuoK, NADH-quinone oxidoreductase subunit K (C6DA37; by sequence model); nuoH, NADH-quinone oxidoreductase subunit H (C6DA40; by sequence model); nuoC, NADH-quinone oxidoreductase subunit C/D (C6DA44; by sequence model); nuoB, NADH-quinone oxidoreductase subunit B (C6DA45; by sequence model)
- Pelagibacter ubique (strain HTCC1062): nuoN, NADH-quinone oxidoreductase subunit N (Q4FM78; by sequence model); nuoI, NADH-quinone oxidoreductase subunit I (Q4FM83; by sequence model); nuoH, NADH-quinone oxidoreductase subunit H (Q4FM84; by sequence model); nuoD, NADH-quinone oxidoreductase subunit D (Q4FM88; by sequence model); nuoB, NADH-quinone oxidoreductase subunit B (Q4FM90; by sequence model); nuoA, NADH-quinone oxidoreductase subunit A (Q4FM91; by sequence model)
- Pelobacter propionicus (strain DSM 2379 / NBRC 103807 / OttBd1): nuoB1, NADH-quinone oxidoreductase subunit B (A1ALP0; by sequence model); nuoD1, NADH-quinone oxidoreductase subunit D (A1ALP2; by sequence model); nuoI1, NADH-quinone oxidoreductase subunit I (A1ALP7; by sequence model); nuoN, NADH-quinone oxidoreductase subunit N (A1ALQ2; by sequence model)
- Pelodictyon phaeoclathratiforme (strain DSM 5477 / BU-1): nuoD, NADH-quinone oxidoreductase subunit D (B4SBZ0; by sequence model); nuoB, NADH-quinone oxidoreductase subunit B (B4SBZ2; by sequence model); nuoA, NADH-quinone oxidoreductase subunit A (B4SBZ3; by sequence model)
- Persephonella marina (strain DSM 14350 / EX-H1): nuoK, NADH-quinone oxidoreductase subunit K (C0QR89; by sequence model); nuoN, NADH-quinone oxidoreductase subunit N (C0QR92; by sequence model)
- Phenylobacterium zucineum (strain HLK1): nuoK, NADH-quinone oxidoreductase subunit K (B4RCL8; by sequence model); nuoH, NADH-quinone oxidoreductase subunit H (B4RCM1; by sequence model); nuoD, NADH-quinone oxidoreductase subunit D (B4RCM6; by sequence model); nuoC, NADH-quinone oxidoreductase subunit C (B4RCM7; by sequence model); nuoB, NADH-quinone oxidoreductase subunit B (B4RCM8; by sequence model)
- Phocaeicola vulgatus (strain ATCC 8482 / DSM 1447 / JCM 5826 / CCUG 4940 / NBRC 14291 / NCTC 11154) (Bacteroides vulgatus): nuoN, NADH-quinone oxidoreductase subunit N (A6L162; by sequence model); nuoH, NADH-quinone oxidoreductase subunit H (A6L168; by sequence model); nuoC, NADH-quinone oxidoreductase subunit C/D (A6L169; by sequence model); nuoB, NADH-quinone oxidoreductase subunit B (A6L170; by sequence model); nuoA, NADH-quinone oxidoreductase subunit A (A6L171; by sequence model)
- Photorhabdus laumondii subsp. laumondii (strain DSM 15139 / CIP 105565 / TT01) (Photorhabdus luminescens subsp. laumondii): nuoA, NADH-quinone oxidoreductase subunit A (Q7N2I7; by sequence model); nuoB, NADH-quinone oxidoreductase subunit B (Q7N2I8; by sequence model); nuoC, NADH-quinone oxidoreductase subunit C/D (Q7N2I9; by sequence model); nuoH, NADH-quinone oxidoreductase subunit H (Q7N2J3; by sequence model); nuoI, NADH-quinone oxidoreductase subunit I (Q7N2J4; by sequence model); nuoK, NADH-quinone oxidoreductase subunit K (Q7N2J6; by sequence model); nuoN, NADH-quinone oxidoreductase subunit N (Q7N2J9; by sequence model)
- Polaromonas naphthalenivorans (strain CJ2): nuoA, NADH-quinone oxidoreductase subunit A (A1VM60; by sequence model); nuoB, NADH-quinone oxidoreductase subunit B (A1VM61; by sequence model); nuoC, NADH-quinone oxidoreductase subunit C (A1VM62; by sequence model); nuoD, NADH-quinone oxidoreductase subunit D (A1VM63; by sequence model); nuoH, NADH-quinone oxidoreductase subunit H (A1VM67; by sequence model); nuoI, NADH-quinone oxidoreductase subunit I (A1VM68; by sequence model); nuoN, NADH-quinone oxidoreductase subunit N (A1VM73; by sequence model)
- Polaromonas sp. (strain JS666 / ATCC BAA-500): nuoB, NADH-quinone oxidoreductase subunit B (Q127X3; by sequence model); nuoC, NADH-quinone oxidoreductase subunit C (Q127X4; by sequence model); nuoD, NADH-quinone oxidoreductase subunit D (Q127X5; by sequence model); nuoH, NADH-quinone oxidoreductase subunit H (Q127X9; by sequence model); nuoI, NADH-quinone oxidoreductase subunit I (Q127Y0; by sequence model)
- Polynucleobacter asymbioticus (strain DSM 18221 / CIP 109841 / QLW-P1DMWA-1) (Polynucleobacter necessarius subsp. asymbioticus): nuoD, NADH-quinone oxidoreductase subunit D (A4SXQ0; by sequence model); nuoC, NADH-quinone oxidoreductase subunit C (A4SXQ1; by sequence model); nuoB, NADH-quinone oxidoreductase subunit B (A4SXQ2; by sequence model); nuoA, NADH-quinone oxidoreductase subunit A (A4SXQ3; by sequence model)
- Polynucleobacter necessarius subsp. necessarius (strain STIR1): nuoA, NADH-quinone oxidoreductase subunit A (B1XUJ8; by sequence model); nuoB, NADH-quinone oxidoreductase subunit B (B1XUJ9; by sequence model); nuoC, NADH-quinone oxidoreductase subunit C (B1XUK0; by sequence model); nuoD, NADH-quinone oxidoreductase subunit D (B1XUK1; by sequence model); nuoN, NADH-quinone oxidoreductase subunit N (B1XUL1; by sequence model)
- Prosthecochloris aestuarii (strain DSM 271 / SK 413): nuoA, NADH-quinone oxidoreductase subunit A (B4S751; by sequence model); nuoB, NADH-quinone oxidoreductase subunit B (B4S752; by sequence model); nuoD, NADH-quinone oxidoreductase subunit D (B4S754; by sequence model)
- Proteus mirabilis (strain HI4320): nuoN, NADH-quinone oxidoreductase subunit N (B4EZ47; by sequence model); nuoK, NADH-quinone oxidoreductase subunit K (B4EZ50; by sequence model); nuoI, NADH-quinone oxidoreductase subunit I (B4EZC3; by sequence model); nuoH, NADH-quinone oxidoreductase subunit H (B4EZC4; by sequence model); nuoC, NADH-quinone oxidoreductase subunit C/D (B4EZC8; by sequence model); nuoB, NADH-quinone oxidoreductase subunit B (B4EZC9; by sequence model); nuoA, NADH-quinone oxidoreductase subunit A (B4EZD0; by sequence model)
- Protochlamydia amoebophila (strain UWE25): nuoN, NADH-quinone oxidoreductase subunit N (Q6MDQ3; by sequence model); nuoK, NADH-quinone oxidoreductase subunit K (Q6MDQ6; by sequence model); nuoI, NADH-quinone oxidoreductase subunit I (Q6MDQ8); nuoH, NADH-quinone oxidoreductase subunit H (Q6MDQ9; by sequence model); nuoD, NADH-quinone oxidoreductase subunit D (Q6MDR3; by sequence model); nuoB, NADH-quinone oxidoreductase subunit B (Q6MDR5; by sequence model)
- Pseudomonas aeruginosa (strain ATCC 15692 / DSM 22644 / CIP 104116 / JCM 14847 / LMG 12228 / 1C / PRS 101 / PAO1): nuoN, NADH-quinone oxidoreductase subunit N (Q9I0I9; by sequence model); nuoM, NADH-quinone oxidoreductase subunit M (Q9I0J0); nuoL, NADH-quinone oxidoreductase subunit L (Q9I0J1); nuoK, NADH-quinone oxidoreductase subunit K (Q9I0J2; by sequence model); nuoJ, NADH-quinone oxidoreductase subunit J (Q9I0J3); nuoI, NADH-quinone oxidoreductase subunit I (Q9I0J4; by sequence model); nuoH, NADH-quinone oxidoreductase subunit H (Q9I0J5; by sequence model); nuoG, NADH-quinone oxidoreductase subunit G (Q9I0J6); nuoF, NADH-quinone oxidoreductase subunit F (Q9I0J7); nuoE, NADH-quinone oxidoreductase subunit E (Q9I0J8); nuoC, NADH-quinone oxidoreductase subunit C/D (Q9I0J9; by sequence model); nuoB, NADH-quinone oxidoreductase subunit B (Q9I0K0; by sequence model); nuoA2, NADH-quinone oxidoreductase subunit A 2 (Q9I0K1; by sequence model); nuoA1, NADH-quinone oxidoreductase subunit A 1 (Q9I2L4; by sequence model)
- Pseudomonas aeruginosa (strain LESB58): nuoK, NADH-quinone oxidoreductase subunit K (B7VAQ6; by sequence model); nuoI, NADH-quinone oxidoreductase subunit I (B7VAQ8; by sequence model); nuoH, NADH-quinone oxidoreductase subunit H (B7VAQ9; by sequence model); nuoB, NADH-quinone oxidoreductase subunit B (B7VAR4; by sequence model)
- Pseudomonas aeruginosa (strain UCBPP-PA14): nuoA2, NADH-quinone oxidoreductase subunit A 2 (Q02L30; by sequence model); nuoA1, NADH-quinone oxidoreductase subunit A 1 (Q02NC9; by sequence model); nuoB, NADH-quinone oxidoreductase subunit B (Q02ND0; by sequence model); nuoC, NADH-quinone oxidoreductase subunit C/D (Q02ND1; by sequence model); nuoH, NADH-quinone oxidoreductase subunit H (Q02ND5; by sequence model); nuoI, NADH-quinone oxidoreductase subunit I (Q02ND6; by sequence model); nuoK, NADH-quinone oxidoreductase subunit K (Q02ND8; by sequence model)
- Pseudomonas entomophila (strain DSM 28517 / CCUG 61470 / CECT 7985 / L48): nuoK, NADH-quinone oxidoreductase subunit K (Q1I7Z1; by sequence model); nuoI, NADH-quinone oxidoreductase subunit I (Q1I7Z3; by sequence model); nuoH, NADH-quinone oxidoreductase subunit H (Q1I7Z4; by sequence model); nuoC, NADH-quinone oxidoreductase subunit C/D (Q1I7Z8; by sequence model); nuoB, NADH-quinone oxidoreductase subunit B (Q1I7Z9; by sequence model); nuoA, NADH-quinone oxidoreductase subunit A (Q1I800; by sequence model)
- Pseudomonas fluorescens: nuoI, NADH-quinone oxidoreductase subunit I (Q8RQ74); nuoG, NADH-quinone oxidoreductase subunit G (Q9KGW3)
- Pseudomonas fluorescens (strain ATCC BAA-477 / NRRL B-23932 / Pf-5): nuoK, NADH-quinone oxidoreductase subunit K (Q4K9S7; by sequence model); nuoI, NADH-quinone oxidoreductase subunit I (Q4K9S9; by sequence model); nuoH, NADH-quinone oxidoreductase subunit H (Q4K9T0; by sequence model); nuoC, NADH-quinone oxidoreductase subunit C/D (Q4K9T4; by sequence model); nuoB, NADH-quinone oxidoreductase subunit B (Q4K9T5; by sequence model)
- Pseudomonas fluorescens (strain Pf0-1): nuoK, NADH-quinone oxidoreductase subunit K (Q3KA54; by sequence model); nuoI, NADH-quinone oxidoreductase subunit I (Q3KA56; by sequence model); nuoH, NADH-quinone oxidoreductase subunit H (Q3KA57; by sequence model); nuoC, NADH-quinone oxidoreductase subunit C/D (Q3KA61; by sequence model); nuoB, NADH-quinone oxidoreductase subunit B (Q3KA62; by sequence model); nuoA, NADH-quinone oxidoreductase subunit A (Q3KA63; by sequence model)
- Pseudomonas fluorescens (strain SBW25): nuoB, NADH-quinone oxidoreductase subunit B (C3JY82; by sequence model); nuoC, NADH-quinone oxidoreductase subunit C/D (C3JY83; by sequence model); nuoH, NADH-quinone oxidoreductase subunit H (C3JY87; by sequence model); nuoK, NADH-quinone oxidoreductase subunit K (C3JY90; by sequence model)
- Pseudomonas paraeruginosa (strain DSM 24068 / PA7) (Pseudomonas aeruginosa (strain PA7)): nuoK, NADH-quinone oxidoreductase subunit K (A6V4D9; by sequence model); nuoI, NADH-quinone oxidoreductase subunit I (A6V4E1; by sequence model); nuoH, NADH-quinone oxidoreductase subunit H (A6V4E2; by sequence model); nuoC, NADH-quinone oxidoreductase subunit C/D (A6V4E7; by sequence model); nuoB, NADH-quinone oxidoreductase subunit B (A6V4E8; by sequence model); nuoA1, NADH-quinone oxidoreductase subunit A 1 (A6V4E9; by sequence model); nuoA2, NADH-quinone oxidoreductase subunit A 2 (A6V6S8; by sequence model)
- Pseudomonas putida (strain ATCC 47054 / DSM 6125 / CFBP 8728 / NCIMB 11950 / KT2440): nuoK, NADH-quinone oxidoreductase subunit K (Q88FG8; by sequence model); nuoI, NADH-quinone oxidoreductase subunit I (Q88FH0; by sequence model); nuoH, NADH-quinone oxidoreductase subunit H (Q88FH1; by sequence model); nuoG, NADH-quinone oxidoreductase subunit G (Q88FH2); nuoC, NADH-quinone oxidoreductase subunit C/D (Q88FH5; by sequence model); nuoB, NADH-quinone oxidoreductase subunit B (Q88FH6; by sequence model); nuoA, NADH-quinone oxidoreductase subunit A (Q88FH7; by sequence model)
- Pseudomonas putida (strain ATCC 700007 / DSM 6899 / JCM 31910 / BCRC 17059 / LMG 24140 / F1): nuoK, NADH-quinone oxidoreductase subunit K (A5W183; by sequence model); nuoH, NADH-quinone oxidoreductase subunit H (A5W186; by sequence model); nuoC, NADH-quinone oxidoreductase subunit C/D (A5W190; by sequence model); nuoB, NADH-quinone oxidoreductase subunit B (A5W191; by sequence model); nuoA, NADH-quinone oxidoreductase subunit A (A5W192; by sequence model)
- Pseudomonas putida (strain GB-1): nuoA, NADH-quinone oxidoreductase subunit A (B0KMX8; by sequence model); nuoB, NADH-quinone oxidoreductase subunit B (B0KMX9; by sequence model); nuoC, NADH-quinone oxidoreductase subunit C/D (B0KMY0; by sequence model); nuoH, NADH-quinone oxidoreductase subunit H (B0KMY4; by sequence model); nuoK, NADH-quinone oxidoreductase subunit K (B0KMY7; by sequence model)
- Pseudomonas putida (strain W619): nuoH, NADH-quinone oxidoreductase subunit H (B1J6M8; by sequence model); nuoC, NADH-quinone oxidoreductase subunit C/D (B1J6N2; by sequence model); nuoB, NADH-quinone oxidoreductase subunit B (B1J6N3; by sequence model); nuoA, NADH-quinone oxidoreductase subunit A (B1J6N4; by sequence model); nuoK, NADH-quinone oxidoreductase subunit K (B1J6S8; by sequence model)
- Pseudomonas savastanoi pv. phaseolicola (strain 1448A / Race 6) (Pseudomonas syringae pv. phaseolicola (strain 1448A / Race 6)): nuoK, NADH-quinone oxidoreductase subunit K (Q48H45; by sequence model); nuoI, NADH-quinone oxidoreductase subunit I (Q48H47; by sequence model); nuoH, NADH-quinone oxidoreductase subunit H (Q48H48; by sequence model); nuoC, NADH-quinone oxidoreductase subunit C/D (Q48H52; by sequence model); nuoB, NADH-quinone oxidoreductase subunit B (Q48H53; by sequence model); nuoA, NADH-quinone oxidoreductase subunit A (Q48H54; by sequence model)
- Pseudomonas syringae pv. syringae (strain B728a): nuoK, NADH-quinone oxidoreductase subunit K (Q4ZRI4; by sequence model); nuoI, NADH-quinone oxidoreductase subunit I (Q4ZRI6; by sequence model); nuoH, NADH-quinone oxidoreductase subunit H (Q4ZRI7; by sequence model); nuoC, NADH-quinone oxidoreductase subunit C/D (Q4ZRJ1; by sequence model); nuoB, NADH-quinone oxidoreductase subunit B (Q4ZRJ2; by sequence model); nuoA, NADH-quinone oxidoreductase subunit A (Q4ZRJ3; by sequence model)
- Pseudomonas syringae pv. tomato (strain ATCC BAA-871 / DC3000): nuoK, NADH-quinone oxidoreductase subunit K (Q87ZQ0; by sequence model); nuoI, NADH-quinone oxidoreductase subunit I (Q87ZQ2; by sequence model); nuoH, NADH-quinone oxidoreductase subunit H (Q87ZQ3; by sequence model); nuoG, NADH-quinone oxidoreductase subunit G (Q87ZQ4); nuoC, NADH-quinone oxidoreductase subunit C/D (Q87ZQ7; by sequence model); nuoB, NADH-quinone oxidoreductase subunit B (Q87ZQ8; by sequence model); nuoA, NADH-quinone oxidoreductase subunit A (Q87ZQ9; by sequence model)
- Psychrobacter arcticus (strain DSM 17307 / VKM B-2377 / 273-4): nuoN, NADH-quinone oxidoreductase subunit N (Q4FU52; by sequence model); nuoK, NADH-quinone oxidoreductase subunit K (Q4FU55; by sequence model); nuoI, NADH-quinone oxidoreductase subunit I (Q4FU57; by sequence model); nuoH, NADH-quinone oxidoreductase subunit H (Q4FU58; by sequence model); nuoC, NADH-quinone oxidoreductase subunit C/D (Q4FU62; by sequence model); nuoB, NADH-quinone oxidoreductase subunit B (Q4FU63; by sequence model); nuoA, NADH-quinone oxidoreductase subunit A (Q4FU64; by sequence model)
- Psychrobacter cryohalolentis (strain ATCC BAA-1226 / DSM 17306 / VKM B-2378 / K5): nuoK, NADH-quinone oxidoreductase subunit K (Q1QD88; by sequence model); nuoI, NADH-quinone oxidoreductase subunit I (Q1QD90; by sequence model); nuoH, NADH-quinone oxidoreductase subunit H (Q1QD91; by sequence model); nuoC, NADH-quinone oxidoreductase subunit C/D (Q1QD95; by sequence model); nuoB, NADH-quinone oxidoreductase subunit B (Q1QD96; by sequence model); nuoA, NADH-quinone oxidoreductase subunit A (Q1QD97; by sequence model)
- Psychrobacter sp. (strain PRwf-1): nuoK, NADH-quinone oxidoreductase subunit K (A5WG39; by sequence model); nuoH, NADH-quinone oxidoreductase subunit H (A5WG42; by sequence model); nuoC, NADH-quinone oxidoreductase subunit C/D (A5WG46; by sequence model); nuoB, NADH-quinone oxidoreductase subunit B (A5WG47; by sequence model); nuoA, NADH-quinone oxidoreductase subunit A (A5WG48; by sequence model)

These participants make up RHEA:57888: a quinone + NADH + 5 H(+)(in) = a quinol + NAD(+) + 4 H(+)(out)
General form of 1 reaction(s):
- a ubiquinone + NADH + 5 H(+)(in) = a ubiquinol + NAD(+) + 4 H(+)(out) (RHEA:29091) (part 5 of 7)
